EC 2.1.1.169: tricetin 3',4',5'-O-trimethyltransferase (BRENDA)
Reaction: 3 S-adenosyl-L-methionine + tricetin = 3 S-adenosyl-L-homocysteine + 3',4',5'-O-trimethyltricetin
Class: Transferases > Transferring one-carbon groups > Methyltransferases
Synonyms: FOMT, O-methyltransferase, OMT2, TaCOMT1, TaOMT, TaOMT2
MetaCyc pathways: free phenylpropanoid acid biosynthesis; phenylpropanoids methylation (ice plant); polymethylated myricetin biosynthesis (tomato); syringetin biosynthesis; tricetin methylation; tricin biosynthesis
KEGG pathways: Biosynthesis of secondary metabolites; Flavone and flavonol biosynthesis; Phenylpropanoid biosynthesis

Zhou, J.M.; Gold, N.D.; Martin, V.J.; Wollenweber, E.; Ibrahim, R.K. Sequential O-methylation of tricetin by a single gene product in wheat (2006), Biochim. Biophys. Acta, 1760, 1115-1124.
Organisms: Triticum aestivum
Protein: OMT2 (Q38J50) (cv. Norstar)
Substrates and products: 3 S-adenosyl-L-methionine + tricetin -> 3 S-adenosyl-L-homocysteine + 3',4',5'-O-trimethyltricetin (the enzyme catalyzes three sequential O-methylations, forming 3'-O-methyltricetin, 3',5'-dimethyltricetin and 3',4',5'-O-trimethyltricetin. Tricetin is the preferred substrate. Also catalyzes the methylation of 5-hydroxyferulic acid, luteolin, quercetin, eriodyctiol, quercetagetin, taxifolin, gossypetin and myricetin. TaOMT2 is a flavonoid, B-ring-specific O-methyltransferase with a preference for flavones > dihydroflavones > flavonols that possess at least two, B-ring hydroxyl groups); S-adenosyl-L-methionine + 3',5'-O-dimethyltricetin -> S-adenosyl-L-homocysteine + 3',4',5'-O-trimethyltricetin (the enzyme catalyzes three sequential O-methylations, forming 3'-O-methyltricetin, 3',5'-dimethyltricetin and 3',4',5'-O-trimethyltricetin. Tricetin is the preferred substrate); S-adenosyl-L-methionine + 3'-O-methyltricetin -> S-adenosyl-L-homocysteine + 3',5'-O-dimethyltricetin (the enzyme catalyzes three sequential O-methylations, forming 3'-O-methyltricetin, 3',5'-dimethyltricetin and 3',4',5'-O-trimethyltricetin. Tricetin is the preferred substrate); S-adenosyl-L-methionine + tricetin -> S-adenosyl-L-homocysteine + 3'-O-methyltricetin (the enzyme catalyzes three sequential O-methylations, forming 3'-O-methyltricetin, 3',5'-dimethyltricetin and 3',4',5'-O-trimethyltricetin. Tricetin is the preferred substrate)
Cofactors: S-adenosyl-L-methionine
Source tissue: leaf
Storage: 4°C, the activity of the affinity-purified TaOMT2 is quite stable for up to 2 months when stored in buffer containing 10% glycerol, with a half-life of 10 to 11 weeks
Cloning: expression in Escherichia coli
Names used: TaOMT2

Kornblatt, J.A.; Zhou, J.M.; Ibrahim, R.K. Structure-activity relationships of wheat flavone O-methyltransferase: a homodimer of convenience (2008), FEBS J., 275, 2255-2266.
Organisms: Triticum aestivum
Protein: OMT2 (Q38J50)
Substrates and products: 3 S-adenosyl-L-methionine + tricetin -> 3 S-adenosyl-L-homocysteine + 3',4',5'-O-trimethyltricetin (overall reaction); S-adenosyl-L-methionine + 3',5'-O-dimethyltricetin -> S-adenosyl-L-homocysteine + 3',4',5'-O-trimethyltricetin; S-adenosyl-L-methionine + 3'-O-methyltricetin -> S-adenosyl-L-homocysteine + 3',5'-O-dimethyltricetin; S-adenosyl-L-methionine + tricetin -> S-adenosyl-L-homocysteine + 3'-O-methyltricetin
Inhibitors (-): no loss of activity up to 0.4 M perchlorate
Subunits: dimer (2 * 42616, characterisation of the dimer/monomer equilibrium, calculated from sequence); monomer (1 * 42616, characterisation of the dimer/monomer equilibrium, calculated from sequence)
Molecular weight: 42616 Da (1 * 42616, characterisation of the dimer/monomer equilibrium, calculated from sequence); 42616 Da (2 * 42616, characterisation of the dimer/monomer equilibrium, calculated from sequence)
Temperature optimum: 30 °C (assay at)
Names used: FOMT

Zhou, J.M.; Seo, Y.W.; Ibrahim, R.K. Biochemical characterization of a putative wheat caffeic acid O-methyltransferase (2008), Plant Physiol. Biochem., 47, 322-326.
Organisms: Triticum aestivum
Protein: OMT1 (Q84N28)
Substrates and products: 3 S-adenosyl-L-methionine + tricetin -> 3 S-adenosyl-L-homocysteine + 3',4',5'-O-trimethyltricetin (TaOMT1 (TaCOMT1) catalyzes the sequential methylation of tricetin to its 3'-O-monomethyl-derivative (selgin), 3',5'-O-dimethyl-derivative (tricin) and 3',4',5'-O-trimethyl derivative. 3',5'-O-dimethyltricetin appears to be the major reaction product. The enzyme also catalyzes methylation of luteolin, quercetin and eriodictyol); S-adenosyl-L-methionine + 3',5'-O-dimethyltricetin -> S-adenosyl-L-homocysteine + 3',4',5'-O-trimethyltricetin; S-adenosyl-L-methionine + 3'-O-methyltricetin -> S-adenosyl-L-homocysteine + 3',5'-O-dimethyltricetin; S-adenosyl-L-methionine + tricetin -> S-adenosyl-L-homocysteine + 3'-O-methyltricetin
Metals and ions: no requirement for Mg2+
Subunits: x * 38900, calculated from sequence, SDS-PAGE
Molecular weight: 38900 Da (x * 38900, calculated from sequence, SDS-PAGE)
pI: 5.75 (calculated from sequence)
Storage: 4°C, almost no loss of catalytic activity when stored for 3-4 weeks
Cloning: expression in Escherichia coli
Names used: TaCOMT1; TaOMT

Zhou, J.M.; Lee, E.; Kanapathy-Sinnaiaha, F.; Park, Y.; Kornblatt, J.A.; Lim, Y.; Ibrahim, R.K. Structure-function relationships of wheat flavone O-methyltransferase: homology modeling and site-directed mutagenesis (2010), BMC Plant Biol., 10, 156.
Organisms: Triticum aestivum
Protein: OMT2 (Q38J50)
Reaction and mechanism: S-adenosyl-L-methionine + 3',5'-O-dimethyltricetin = S-adenosyl-L-homocysteine + 3',4',5'-O-trimethyltricetin (mechanism for the sequential methylation of tricetin, overview); S-adenosyl-L-methionine + 3'-hydroxyflavone = S-adenosyl-L-homocysteine + 3'-methoxyflavone (unique structural features of TaOMT2 which permit the stepwise methylation of tricetin is disclosed. Substrate binding is mediated by an extensive network of H-bonds and van der Waals interactions. The partly buried tricetin active site, as well as proximity and orientation effects ensure sequential methylation of the substrate within the same pocket. Stepwise methylation of tricetin involves deprotonation of its hydroxyl groups by a His262-Asp263 pair followed by nucleophilic attack of SAM-methyl groups); S-adenosyl-L-methionine + 3'-O-methyltricetin = S-adenosyl-L-homocysteine + 3',5'-O-dimethyltricetin (mechanism for the sequential methylation of tricetin, overview); S-adenosyl-L-methionine + tricetin = S-adenosyl-L-homocysteine + 3'-O-methyltricetin (mechanism for the sequential methylation of tricetin, overview)
Natural substrates and products: stepwise methylation of tricetin involving deprotonation of its hydroxyl groups by a His262-Asp263 pair followed by nucleophilic attack of SAM-methyl groups, substrate binding is mediated by an extensive network of H-bonds and van der Waals interactions, residue Val309 determines substrate specificity for tricetin and may define the evolutionary differences between the two closely related proteins, COMT and flavone OMT, molecular modeling, overview; S-adenosyl-L-methionine + 3',5'-O-dimethyltricetin -> S-adenosyl-L-homocysteine + 3',4',5'-O-trimethyltricetin; S-adenosyl-L-methionine + 3'-O-methyltricetin -> S-adenosyl-L-homocysteine + 3',5'-O-dimethyltricetin; S-adenosyl-L-methionine + tricetin -> S-adenosyl-L-homocysteine + 3'-O-methyltricetin
Substrates and products: structure-function relationships, homology modeling and molecular docking using MsCOMT crystal structure, PDB ID 1KYZ, overview; S-adenosyl-L-methionine + tricetin -> S-adenosyl-L-homocysteine + 3',4',5'-O-trimethyltricetin
Cofactors: S-adenosyl-L-methionine
KM: 0.0595 mM for tricetin (pH and temperature not specified in the publication, wild-type); 0.118 mM for tricetin (pH and temperature not specified in the publication, mutant G305S); 0.1282 mM for tricetin (pH and temperature not specified in the publication, mutant D263N); 0.131 mM for tricetin (pH and temperature not specified in the publication, mutant W259A); 0.17 mM for tricetin (pH and temperature not specified in the publication, mutant W259Y); 0.193 mM for tricetin (pH and temperature not specified in the publication, mutant E322I)
kcat/KM: 2300000 mM-1 s-1 for tricetin (pH and temperature not specified in the publication, mutant W259Y); 5200000 mM-1 s-1 for tricetin (pH and temperature not specified in the publication, mutant W259A); 6330000 mM-1 s-1 for tricetin (pH and temperature not specified in the publication, mutant E322I); 7310000 mM-1 s-1 for tricetin (pH and temperature not specified in the publication, mutant G305S); 63000000 mM-1 s-1 for tricetin (pH and temperature not specified in the publication, mutant D263N); 74000000 mM-1 s-1 for tricetin (pH and temperature not specified in the publication)
Function: evolution (residue Val309 determines substrate specificity for tricetin and may define the evolutionary differences between the two closely related proteins, COMT and flavone OMT); metabolism (TaOMT2 catalyzes the sequential methylation of the flavone, tricetin, to its 3'-methyl-, 3',5'-dimethyl-, and 3',4',5'-trimethyl ether derivatives. Tricin, a potential multifunctional nutraceutical, is the major enzyme reaction product)
Variants: D263E (severe loss of activity is due to a conflict between the catalytic His262-imidazole group and Glu-CH2); D263E (site-directed mutagenesis, severe loss of activity is due to a conflict between the catalytic His262-imidazole group and Glu-CH2); D263I (no activity, Ile263 can not form a H-bond with 3'-OH group); D263I (site-directed mutagenesis, Ile263 can not form a H-bond with 3'-OH group, the mutant shows almost complete loss in activity); D263N (site-directed mutagenesis, slight decrease in activity due to a decreased electronegativity of Asn-N compared to Asp-O, that affects charge transfer to tricetin-OH groups); D263N (slight decrease in activity due to a decreased electronegativity of Asn-N compared to Asp-O, that affects charge transfer to tricetin-OH groups); E290I (loss of activity is due to the fact that Ile can not form a H-bond with the 4'-OH of tricetin); E290I (site-directed mutagenesis, almost complete loss of activity is due to the fact that Ile can not form a H-bond with the 4'-OH of tricetin); E290Q (no activity. This mutation results in a more extensive H-bonding that hinders charge transfer and affects B-ring flexibility); E290Q (site-directed mutagenesis, the mutation results in a more extensive H-bonding that hinders charge transfer and affects B-ring flexibility and almost complete loss in activity); E322I (Km increased compared to wild-type, kcat/Km decreased compared to wild-type. Loss of charge or a change in the side chain affects H-bonding with the neighboring residues, especially His262); E322I (site-directed mutagenesis, loss of charge or a change in the side chain affects H-bonding with the neighboring residues, especially His262, the mutant shows reduced activity and altered kinetics compared to the wild-type enzyme); E322Q (no activity); E322Q (site-directed mutagenesis, the mutant shows reduced activity compared to the wild-type enzyme); G305A (Loss of activity due to loss of H-bonding with the amide group of the neighboring Asn348); G305A (site-directed mutagenesis, the mutant shows reduced activity compared to the wild-type enzyme, the mutation results in loss of activity due to loss of H-bonding with the amide group of the neighboring Asn348); G305S (Km increased compared to wild-type, kcat/Km decreased compared to wild-type. Change in polarity is less effective than chain length on catalytic activity); G305S (site-directed mutagenesis, change in polarity is less effective than chain length on catalytic activity); H262F (no activity); H262F (site-directed mutagenesis, the mutant shows highly reduced activity compared to the wild-type enzyme); H262L (no activity); H262L (site-directed mutagenesis, the mutant shows highly reduced activity compared to the wild-type enzyme); H262R (results in almost complete loss of protein expression. All mutant proteins lack imidazole ring that is critical for proton flow among His262, Asp263 and the substrate); H262R (site-directed mutagenesis, the mutant shows highly reduced activity compared to the wild-type enzyme, the mutation results in almost complete loss of protein expression, all mutant proteins lack imidazole ring that is critical for proton flow among His262, Asp263 and the substrate); N124I (no activity. Mutation results in a decreased substrate binding but not protein folding. Mutations disrupt H-bonding with 5-OH group of tricetin); N124I (site-directed mutagenesis, the mutant shows highly reduced activity compared to the wild-type enzyme, the mutation results in a decreased substrate binding but not protein folding. Both mutations disrupt H-bonding with 5-OH group of tricetin); N124Q (site-directed mutagenesis, the mutant shows highly reduced activity compared to the wild-type enzyme); N124Q (no activity. Mutation results in a decreased substrate binding but not protein folding. Mutations disrupt H-bonding with 5-OH group of tricetin); W259A (Km increased compared to wild-type, kcat/Km decreased compared to wild-type. Ala can maintain the H-bonding network between Trp259, Glu290 and His262, wheras Tyr cannot)
Variants: W259A (site-directed mutagenesis, the mutant shows reduced activity compared to the wild-type enzyme, Ala can maintain the H-bonding network between Trp259, Glu290 and His262, wheras Tyr cannot); W259Y (site-directed mutagenesis, the mutant shows reduced activity compared to the wild-type enzyme); W259Y (Km increased compared to wild-type, kcat/Km decreased compared to wild-type)
Subunits: dimer; structure-function relationships, three-dimensional enzyme modelling, homology modeling and molecular docking using MsCOMT crystal structure, PDB ID 1KYZ, overview
Cloning: expressed in Escherichia coli; expression of His-tagged TaOMT2 mutant enzymes in Escherichia coli strain BL21 (DE3)
Purification: recombinant His-tagged TaOMT2 mutant enzymes from Escherichia coli strain BL21 (DE3) by nickel affinity chromatography; using affinity chromatography
Names used: O-methyltransferase; TaOMT2

Moheb, A.; Agharbaoui, Z.; Kanapathy, F.; Ibrahim, R.K.; Roy, R.; Sarhan, F. Tricin biosynthesis during growth of wheat under different abiotic stresses (2013), Plant Sci., 201-202, 115-120.
Organisms: Triticum aestivum
Protein: OMT2 (Q38J50) (cultivar Claire)
Natural substrates and products: S-adenosyl-L-methionine + tricetin -> S-adenosyl-L-homocysteine + 3',4',5'-O-trimethyltricetin (i.e. 5,7,3',4',5'-pentahydroxyflavone, most preferred substrate)
Substrates and products: S-adenosyl-L-methionine + 5-hydroxyferulic acid -> ? (second most preferred substrate with 78% activity compared to tricetin)
Expression: the enzyme expression does not change during salinity and/or drought stresses; up-regulated (the amount of enzyme increases during low temperature (4°C) acclimation while the specific activity of the enzyme remains constant. Wheat growth, especially in the floral parts, is associated with an increased expression and enzyme activity)
Source tissue: inflorescence (highest expression); leaf
Names used: OMT2